Ssrp1: innate immunity interactions
Curated in InnateDB. Organism: Mus musculus.

- Eed physically associates with Ssrp1 (physical association). coimmunoprecipitation, stem cell, embryo, PMID 24457600